# (S)-limonene 7-monooxygenase
EC 1.14.14.52
Class: Oxidoreductases > Acting on paired donors, with incorporation or reduction of molecular oxygen > With reduced flavin or flavoprotein as one donor, and incorporation of one atom of oxygen into the other donor
Systematic name: (S)-limonene,[reduced NADPH---hemoprotein reductase]:oxygen oxidoreductase (7-hydroxylating)
Also called: (-)-limonene 7-monooxygenase; (-)-limonene hydroxylase; (-)-limonene monooxygenase; (-)-limonene,NADPH:oxygen oxidoreductase (7-hydroxylating)

[Reaction]
  (S)-limonene + [reduced NADPH---hemoprotein reductase] + O2 = (-)-perillyl alcohol + [oxidized NADPH---hemoprotein reductase] + H2O

[Reactions in KEGG]
  (S)-Limonene + [Reduced NADPH---hemoprotein reductase] + Oxygen <=> (-)-Perillyl alcohol + [Oxidized NADPH---hemoprotein reductase] + H2O (R02470)

[Substrates]
  (S)-limonene; [reduced NADPH---hemoprotein reductase]; O2

[Products]
  (-)-perillyl alcohol; [oxidized NADPH---hemoprotein reductase]; H2O

[Pathways]
  Monoterpenoid biosynthesis (map00902)
  Limonene and pinene degradation (map00903)
  Biosynthesis of secondary metabolites (map01110)

[Comment]
  A cytochrome P-450 (heme thiolate) enzyme. The enzyme, characterized from the plant Perilla frutescens, participates in the biosynthesis of perillyl aldehyde, the major constituent of the essential oil that accumulates in the glandular trichomes of this plant. Some forms of the enzyme also catalyse the oxidation of (-)-perillyl alcohol to (-)-perillyl aldehyde.

[Orthologs]
  cytochrome P450 family 2 subfamily C9 (CYP2C9, K17719): human CYP2C9
  limonene hydroxylase (K14732)
  cytochrome P450 family 2 subfamily C19 (CYP2C19, K17721): human CYP2C19
  (S)-limonene 7-monooxygenase (K07382)

[History]
  EC 1.14.14.52 created 1992 as EC 1.14.13.49, modified 2003, transferred 2017 to EC 1.14.14.52

[References]
  Karp F et al. Monoterpene biosynthesis: specificity of the hydroxylations of (-)-limonene by enzyme preparations from peppermint (Mentha piperita), spearmint (Mentha spicata), and perilla (Perilla frutescens) leaves. Arch Biochem Biophys 276:219-26 (1990) PMID:2297225
  Mau CJ et al. A candidate cDNA clone for (-)-limonene-7-hydroxylase from Perilla frutescens. Phytochemistry 71:373-9 (2010) PMID:20079506
  Fujiwara Y and Ito M. Molecular cloning and characterization of a Perilla frutescens cytochrome P450 enzyme that catalyzes the later steps of perillaldehyde biosynthesis. Phytochemistry 134:26-37 (2017) PMID:27890582
